Fructose and mannose metabolism (pathway)

ModelSEED model template for Gram-positive bacteria, version 7. Each reaction is followed by the functional roles that bring it into a model.

NAD + Sorbitol <=> NADH + H+ + D-Fructose (rxn00634; conditional)
  requires: Sorbitol dehydrogenase (EC 1.1.1.14)
ATP + D-Fructose => ADP + H+ + D-fructose-1-phosphate (rxn00627; conditional)
ATP + D-fructose-1-phosphate => ADP + H+ + D-fructose-1,6-bisphosphate (rxn01492; conditional)
  requires: Tagatose-6-phosphate kinase (EC 2.7.1.144) AND 1-phosphofructokinase (EC 2.7.1.56)
D-Mannose <=> D-Fructose (rxn00636; conditional)
  requires: D-mannose isomerase (EC 5.3.1.7)
D-Fructose + Protein N-pros-phosphohistidine <=> D-fructose-1-phosphate + Protein histidine (rxn06348; conditional)
D-fructose-1-phosphate <=> Glycerone-phosphate + D-Glyceraldehyde (rxn01870; conditional)
  requires: Fructose-bisphosphate aldolase class II (EC 4.1.2.13)
ATP + D-Glyceraldehyde => ADP + H+ + Glyceraldehyde3-phosphate (rxn00780; conditional)
H2O + GDP-mannose <=> 2 H+ + GMP + D-Mannose1-phosphate (rxn00639; conditional)
  requires: GDP-mannose pyrophosphatase YffH OR GDP-mannose pyrophosphatase NudK
NADP + Sorbitol <=> NADPH + D-Glucose + H+ (rxn01310; conditional)
L-Rhamnose <=> L-Rhamnulose (rxn01761; conditional)
  requires: L-rhamnose isomerase (EC 5.3.1.14)
ATP + L-Rhamnulose => ADP + H+ + L-Rhamnulose 1-phosphate (rxn02161; conditional)
  requires: Rhamnulokinase (EC 2.7.1.5)
L-Rhamnulose 1-phosphate <=> Glycerone-phosphate + L-Lactaldehyde (rxn01621; conditional)
  requires: Rhamnulose-1-phosphate aldolase (EC 4.1.2.19) OR Predicted lactaldehyde dehydrogenase (EC 1.2.1.22) OR Predicted rhamnulose-1-phosphate aldolase (EC 4.1.2.19)
2-Dehydro-3-deoxy-L-rhamnonate <=> Pyruvate + L-Lactaldehyde (rxn01619; conditional)
  requires: 2-keto-3-deoxy-L-rhamnonate aldolase (EC 4.1.2.53)
L-Fuculose1-phosphate <=> Glycerone-phosphate + L-Lactaldehyde (rxn01620; conditional)
  requires: L-fuculose phosphate aldolase (EC 4.1.2.17)
L-Rhamnose <=> L-Rhamnofuranose (rxn01762; gapfilling)
NAD + L-Rhamnofuranose <=> NADH + H+ + L-Rhamno-1,4-lactone (rxn02770; conditional)
H2O + L-Rhamno-1,4-lactone <=> H+ + L-Rhamnonate (rxn02675; conditional)
L-Rhamnonate <=> H2O + 2-Dehydro-3-deoxy-L-rhamnonate (rxn02676; conditional)
  requires: L-rhamnonate dehydratase (EC 4.2.1.90)
H2O + ADP-mannose <=> AMP + 2 H+ + D-Mannose1-phosphate (rxn01936; conditional)
FAD + H+ + Sorbitol <=> L-Sorbose + FADH2 (rxn02092; conditional)
L-Sorbose + Protein N-pros-phosphohistidine <=> L-Sorbose 1P + Protein histidine (rxn06578; conditional)
  requires: PTS system, sorbose-specific IIC component AND PTS system, mannose-specific IIC component AND PTS system, sorbose-specific IIA component AND PTS system, sorbose-specific IIB component (EC 2.7.1.206) AND PTS system, sorbose-specific IID component AND PTS system, sorbose-specific IIA component (EC 2.7.1.206)
NADPH + H+ + L-Sorbose 1P <=> NADP + Sorbitol 6-phosphate (rxn02313; conditional)
  requires: L-sorbose 1-phosphate reductase (EC 1.1.1.-)
NAD + Sorbitol 6-phosphate <=> NADH + H+ + D-fructose-6-phosphate (rxn03886; conditional)
  requires: Sorbitol-6-phosphate 2-dehydrogenase (EC 1.1.1.140)
ATP + H+ + D-fructose-6-phosphate => ADP + D-Fructose 2,6-bisphosphate (rxn01971; conditional)
H2O + D-Fructose 2,6-bisphosphate => Phosphate + H+ + beta-D-Fructose 2-phosphate (rxn01969; conditional)
  requires: fructose-2,6-bisphosphate 6-phosphatase (EC 3.1.3.54)
H2O + beta-D-Fructose 2-phosphate => Phosphate + H+ + D-Fructose (rxn00632; conditional)
NAD + D-Mannitol <=> NADH + H+ + D-Fructose (rxn00629; conditional)
  requires: Multiple polyol-specific dehydrogenase (EC 1.1.1.-)
NADP + D-Mannitol <=> NADPH + H+ + D-Fructose (rxn00630; conditional)
L-Fucose <=> L-Fuculose (rxn02263; conditional)
  requires: L-fucose isomerase (EC 5.3.1.25)
ATP + L-Fuculose => ADP + H+ + L-Fuculose1-phosphate (rxn02319; conditional)
  requires: L-fuculokinase (EC 2.7.1.51)
ATP + D-Allose => ADP + D-Allose 6-phosphate (rxn02552; conditional)
  requires: D-allose kinase (EC 2.7.1.55)
D-Allose 6-phosphate <=> Allulose 6-phosphate (rxn08113; conditional)
Allulose 6-phosphate <=> H+ + D-fructose-6-phosphate (rxn08118; conditional)
  requires: D-allulose-6-phosphate 3-epimerase (EC 5.1.3.-)
L-Fuconate <=> H2O + 2-Dehydro-3-deoxy-L-fuconate (rxn02617; conditional)
H+ + GDP-mannose + 3-Phosphoglycerate <=> GDP + 2-(alpha-D-Mannosyl)-3-phosphoglycerate (rxn04021; conditional)
H2O + 2-(alpha-D-Mannosyl)-3-phosphoglycerate => Phosphate + H+ + alpha-Mannosylglycerate (rxn04037; conditional)
Sorbitol + Protein N-pros-phosphohistidine <=> Sorbitol 6-phosphate + Protein histidine (rxn06983; conditional)
NAD + L-Fucose <=> NADH + H+ + L-Fucono-1,5-lactone (rxn14044; conditional)
beta-L-Rhamnose <=> L-Rhamnulose (rxn15337; conditional)
  requires: L-rhamnose isomerase (EC 5.3.1.14)
alpha-L-Rhamnose <=> L-Rhamnulose (rxn15338; conditional)
  requires: L-rhamnose isomerase (EC 5.3.1.14)
2 Cytochrome c3+ + D-Mannitol <=> 2 H+ + D-Fructose + 2 Cytochrome c2+ (rxn00626; conditional)
H2O + D-glucitol 6-phosphate => Phosphate + D-Mannitol (rxn01560; conditional)
D-Mannitol + Protein N-pros-phosphohistidine <=> D-glucitol 6-phosphate + Protein histidine (rxn06224; conditional)